# S15 regulon

Organism: Roseovarius sp. 217
Source: RegPrecise 3
Regulator type: RNA regulatory element
Size: 1 genes in 1 operons
Method: comparative genomics reconstruction; positions are relative to the first gene's start codon

Regulated operons:
- rpsO. Element: GACCTTGCTGGACGA... at -58 (score 20.4). Genes: rpsO (ROS217_09385): SSU ribosomal protein S15p (S13e).

Biological process: Ribosome biogenesis
Regulator family: RF00114
Regulog: S15 - Rhodobacterales
